Organism: Homo sapiens

Regulation collected from pathway and interaction resources:
- ZNF263 (Zinc finger protein 263) regulates transcription of [this gene product] [PAZAR, ReMap, DoRothEA confidence B; PMID 19887448]

Intercellular roles and location: intracellular

Target: FBRSL1
Identifier: Q9HCM7
Protein name: Fibrosin-1-like protein